Target: GPALPP1
Organism: Homo sapiens
Identifier: Q8IXQ4
Protein name: GPALPP motifs-containing protein 1

Regulation collected from pathway and interaction resources:
- Signalling regulators without a cited paper, each inhibits GPALPP1: PROCR [Wang]
- FOXP3 (Forkhead box protein P3) regulates transcription of GPALPP1 [HTRIdb; PMID 20554955]

Intercellular roles and location: intracellular